Pathway figure: CGAS-STING Pathway: Novel Perspectives in Liver Diseases
Paper: The cGAS-STING Pathway: Novel Perspectives in Liver Diseases. Dongwei Xu, et al. Front Immunol. 2021;12:682736. PMC8117096, F3
Candidate Homo sapiens genes, from OCR of the figure and alias matching: IRF3, TBK1, CGAS
Candidate Mus musculus genes, from OCR of the figure and alias matching: Irf3, Tbk1, Cgas

Caption: The cGAS-STING pathway in alcohol-related liver disease. Alcohol-induced ER stress and mtDNA release activate the STING pathway. STING facilitates IRF3 phosphorylation by TBK1, which results in the translocation of IRF3 into the nucleus, where it induces transcription of type I IFNs. A gap junction intracellular communication pathway between alcohol-exposed hepatocytes and the neighboring parenchyma also contributes to the IRF3 activation by cGAS. Activation of IRF3 could trigger hepatocyte apoptosis, type I IFN response and produce proinflammatory cytokines, leading to hepatic inflammation and injury.
